Pathway figure: Schematic representation of cholangiocyte plasticity
Paper: Pathobiology of biliary epithelia. Angela C. Cheung, et al. Biochim Biophys Acta. ;1864(4 Pt B):1220-1231. PMC5777905, F3
Text mining of the figure suggests these Homo sapiens genes: IL6, CXCL8, PDGFB, IRF6

Caption: Schematic representation of cholangiocyte plasticity. Endogenous and exogenous insults can activate normal cholangiocytes which are characterized by enhanced secretion of pro-inflammatory cytokines and growth factors that recruit both immune and mesenchymal cells to promote biliary remodeling. After insults, proliferation is also activated as a consequence of cholangiocyte death (lysis and/or apoptosis) and if the cellular injury continues, cholangiocytes can become senescent. Senescent cholangiocytes are under permanent cell cycle arrest and apoptosis resistant. Ongoing cellular injury leads to continuous generation of senescent cells leading to progression into a senescence-associated secretory phenotype. This eventually leads to tissue dysfunction and tumor promotion. The dashed arrows suggest that reactive and senescent cholangiocytes can go through repair mechanisms that are mediated by several pathways, with Hedgehog (Hh) signaling pathway being one of the most important. Abbreviations: IL, interleukin; LPS, lipopolysaccharide; PDGF-BB, platelet-derived growth factor-BB; SASP, senescence-associated secretory phenotype; TGF-β, transforming growth factor β.
